MNXR132153: acetate--CoA ligase

Reaction: diphosphate + Tyrosyl-CoA + AMP = ATP + CoA + L-tyrosine
Not balanced or not checked.
EC numbers: 6.2.1.1 (acetate--CoA ligase)

The same reaction in each source database:
- SABIO-RK 13582: ATP + Coenzyme A + Tyrosine = Diphosphate + AMP + Tyrosyl-CoA
